Therapeutic strategies targeting the CHI3L1/IL13RA2 pathway in the tumor microenvironment involve the use of blocking antibodies or inhibitors
Chitinase-3-like-1: a multifaceted player in neuroinflammation and degenerative pathologies with therapeutic implications. Pharaoh Fellow Mwale, et al. Mol Neurodegener. 2025;20(NA). PMC11742494, F10

Therapeutic strategies targeting the CHI3L1/IL13Rα2 pathway in the tumor microenvironment involve the use of blocking antibodies or inhibitors. Immunosuppressive macrophages, activated by PD-L1/PD-1 signaling, induce CHI3L1 expression in tumor cells, leading to the activation of naive macrophages and promoting the accumulation of immunosuppressive macrophages in the tumor microenvironment. This accumulation fuels tumor progression

Text mining of the figure suggests these Homo sapiens genes: CHI3L1, PDCD1, RPL17, CD274, CD8A, CD8B
